Kinase: Haspin (histone H3 associated protein kinase)
Species: Mus musculus
Database: PhosphoSitePlus kinase-substrate dataset
Notation: residue and position, then seven residues on each side, with modifiable residues in lower case

Substrates (1):
- H3c1 (H3 clustered histone 1): T3 _____ARtkQTARks in Histone (in vivo, human kinase)
